2,5-dimethyl-1,4-benzoquinonediamine
Homo sapiens, Comparative Toxicogenomics Database, MeSH C543308

Interactions in context:
- 2,5-dimethyl-1,4-benzoquinonediamine binds to and results in increased metabolism of GSTP1 protein (PMID 19469519)
